D-alanine biosynthesis in Methylococcus capsulatus (strain ATCC 33009 / NCIMB 11132 / Bath)

Class: Amino-acid biosynthesis

Sub-pathway: D-alanine from L-alanine
Step 1 of 1: Alanine racemase, gene alr (MCA1734), UniProt Q607M5, EC 5.1.1.1
  L-alanine = D-alanine [RHEA:20249]
  Cofactors: pyridoxal 5'-phosphate
  Evidence for the pathway: by sequence model
